Baz1b (MGI:MGI:1353499)
Organism: Mus musculus
Type: Gene Ontology causal activity model

Annotated activities:
- Baz1b acts causally upstream of or within chromatin organization [direct assay: PMID 11980720]
- Baz1b acts causally upstream of or within chromatin remodeling [direct assay: PMID 11980720]
- Baz1b has protein binding [physical interaction: PMID 11980720]
Other statements:
- Baz1b (located in condensed chromosome) [direct assay: PMID 11980720]
- Baz1b (located in nucleus) [direct assay: PMID 11980720]
- Baz1b (located in pericentric heterochromatin) [direct assay: PMID 11980720]